magnesium-activated aldehyde dehydrogenase, cytosolic (Methylmalonate-semialdehyde dehydrogenase [acylating], mitochondrial, ALDH6B2, UniProt Q0WM29)

Organism: Arabidopsis thaliana
EC: 1.2.1.27

Reactions catalysed
Acetaldehyde + NAD + Coenzyme A => NADH + Hydrogen Ion + Acetyl-CoA